Automatic matches of the figure's words to Homo sapiens gene names (unchecked): EGFR, TP53, CCNE1, RB1, MAPK3, MYC, TPM1

Caption: Interaction between transcription regulators and kinases involved in telomere signaling and maintenance pathway in sperm after antioxidant treatment. Graphical representation of network developed using MIST. PPI: protein-protein interaction, TPM: transcripts per million, MYC: MYC proto-oncogene, CCNE1: cyclin E1, MAPK3: mitogen-activated protein kinase 3, TP53: tumor protein p53, RB1: RB transcriptional corepressor 1, H2AX/H2AFX: H2A.X variant histone, EGFR: epidermal growth factor receptor.
Paper: Telomere Signaling and Maintenance Pathways in Spermatozoa of Infertile Men Treated With Antioxidants: An in silico Approach Using Bioinformatic Analysis. Manesh Kumar Panner Selvam, et al. Front Cell Dev Biol. 2021;9:768510. PMC8542908, F3
Pathway figure: Telomere Signaling and Maintenance Pathways in Spermatozoa of Infertile Men Treated With Antioxidants: An in silico Approach Using Bioinformatic Analysis
